Candidate Homo sapiens genes, from OCR of the figure and alias matching: PLG, CDH5, VLDLR, TGFBR1, ICAM1, RHO, EGFR

Caption: Fibrin and fibrinogen interact with receptors on nervous system cells to activate downstream signalling, regulate basic cellular functions and influence inflammatory, neurodegenerative and repair processes in disease,,,. Fibrinogen is composed of three distinct polypeptides, designated Aα, Bβ and γ, which contain multiple binding sites for cellular receptors and proteins. Grey-shaded areas designate the location of binding sites, with fibrinogen amino acid sequence numbers and the corresponding receptor or bound protein listed above the site. Fibrinogen chain Aα (blue) binds plasminogen/tissue-type plasminogen activator (tPA), fibronectin and latent transforming growth factor-β (TGFβ) and interacts with the integrin receptors α5β1 (), αvβ3 () and αvβ8 () through its Arg–Gly–Asp (RGD) motif. Fibrinogen chain Bβ (green) binds vascular endothelial cadherin (VE-cadherin; also known as CDH5), very low-density lipoprotein receptor (VLDLR) and amyloid-β. Fibrinogen chain γ (red) binds tPA, the integrin receptors CD11b/CD18, and αIIbβ3 (); it also binds intercellular adhesion molecule 1 (not shown on figure). Upon activation of the coagulation, fibrinogen is converted into insoluble fibrin by thrombin, which cleaves fibrinopeptide A and B from fibrinogen (red triangles) to expose polymerization sites that facilitate clot formation. Fibrinogen, fibrin and fibrin degradation products produce different responses from CNS cells. Soluble fibrinogen can induce growth factor receptor pathway activation in astrocytes, oligodendrocyte progenitor cells (OPCs) and neurons to regulate scar formation, cell differentiation and inhibition of neurite outgrowth, respectively,,. Fibrinogen and fibrin also exert biological effects on mature oligodendrocytes and pericytes (see ). Conversion of fibrinogen into fibrin or immobilization of fibrinogen to a substrate exposes cryptic epitopes, such as the γ377–395 epitope, which is the binding site for the CD11b/CD18 integrin receptor,. Indeed, immobilized fibrinogen or fibrin activates microglia and macrophages,,. Similar to soluble fibrinogen, immobilized fibrinogen inhibits OPC maturation. 3D fibrin gels have also been utilized for testing Schwann cell differentiation and migration,. 3D fibrin gels are ideally suited for the study of mechanisms of fibrin degradation and the discovery of novel mechanisms in the CNS that regulate fibrinolysis. Indeed, the discovery of the low-affinity neurotrophin receptor p75NTR (NGFR) as a regulator of PLAT and plasminogen activator inhibitor 1 (PAI1) transcriptional regulation was facilitated by the culture of Schwann cells on 3D fibrin gels,. Studies to methodically compare the responses of CNS cells to all the potential forms of fibrinogen, fibrin and fibrin degradation products are required to associate fibrinogen structure and function with an observed biological outcome. These studies can be influenced by the experimental setting, the purity of fibrinogen preparations, the methods of primary cell isolation and the stage of cell differentiation at the time of fibrinogen or fibrin treatment. ACVR1, activin A receptor type 1; P-AKT, phosphorylated serine/threonine-protein kinase; P-EGFR, phosphorylated epidermal growth factor receptor; P-SMAD2/3, phosphorylated MAD homologue 2/3; RHOA, transforming protein RhoA; ROS, reactive oxygen species; TGFR1, TGFβ receptor type 1.
Paper: Fibrinogen in neurological diseases: mechanisms, imaging and therapeutics. Mark A. Petersen, et al. Nat Rev Neurosci. 2018 May;19(5):283-301. PMC6743980, F2
Pathway figure: Fibrinogen in neurological diseases: mechanisms, imaging and therapeutics
